Dyclonine Drug Metabolism Action Pathway (SMP0143090)

Organism: Homo sapiens
Category: Drug Action

Compounds and other labels in the diagram:
Dyclonine